A drug

[Properties]
Formula: (C20H14O4)2. C21H26ClN3OS
Exact mass: 1039.3269
Mol weight: 1040.61

[Efficacy]
Antipsychotic, Dopamine D2 receptor antagonist

[Targets]
DRD2

[Pathways of the targets]
Neuroactive ligand-receptor interaction (hsa04080)
Dopaminergic synapse (hsa04728)

[Metabolism]
Enzyme: CYP2D6

[Class]
Neuropsychiatric agent
DG01478  Dopamine antagonist
DG01474  Dopamine D2-receptor antagonist
DG03200  Antipsychotic agent
DG01905  Phenothiazine antipsychotics
Metabolizing enzyme substrate
DG01644  CYP2D6 substrate

Name of this drug: Perphenazine fendizoate (JAN)
KEGG drug D04038
Also called: PZC (TN)

[Classification]
Anatomical Therapeutic Chemical (ATC) classification > N NERVOUS SYSTEM > N05 PSYCHOLEPTICS > N05A ANTIPSYCHOTICS > N05AB Phenothiazines with piperazine structure > N05AB03 Perphenazine
USP drug classification > Antipsychotics > 1st Generation/Typical > Perphenazine
Therapeutic category of drugs in Japan > 1  Agents affecting nervous system and sensory organs > 11  Agents affecting central nervous system > 117  Psychotropics > 1172  Phenothiazines
Drug groups > Neuropsychiatric agent > DG01478  Dopamine antagonist > DG01474  Dopamine D2-receptor antagonist > DG00875  Perphenazine
Drug groups > Neuropsychiatric agent > DG03200  Antipsychotic agent > DG01905  Phenothiazine antipsychotics > DG00875  Perphenazine
Drug groups > Metabolizing enzyme substrate > DG01644  CYP2D6 substrate > DG00875  Perphenazine
Target-based classification of drugs > G Protein-coupled receptors > Rhodopsin family > Dopamine > DRD2
Drug metabolizing enzymes and transporters [br08309.html] > Drug metabolizing enzymes
Pharmacogenomic biomarkers [br08341.html] > Polymorphisms and mutations affecting drug response

[Comment]
Phenothiazine derivative
Therapeutic category: 1172
ATC code: N05AB03
Chemical structure group: DG00875
Product (DG00875): D00503<JP/US> D02037<JP> D04038<JP> D04965<JP>

[Cross-references]
PubChem: 47206003
LigandBox: D04038
